Organism: Homo sapiens
Assembly: Homodecamer

Components:
- GCH1 (GTP cyclohydrolase 1, UniProt P30793), 10 copies

Disease: Hyperphenylalaninemia, BH4-deficient, B (HPABH4B, [MIM:233910]): caused by mutation in the gene encoding GTP cyclohydrolase I, the autosomal recessive disease is characterized by malignant hyperphenylalaninemia due to tetrahydrobiopterin deficiency, and defective neurotransmission due to depletion of the neurotransmitters dopamine and serotonin. The principal symptoms include: psychomotor retardation, tonicity disorders, convulsions, drowsiness, irritability, abnormal movements, hyperthermia, hypersalivation, and difficulty swallowing.; Dystonia, dopa-responsive (DRD, [MIM:128230]): disease is a form of dystonia that responds to L-DOPA treatment without side effects. Dystonia is defined by the presence of sustained involuntary muscle contractions, often leading to abnormal postures. DRD typically presents in childhood with walking problems due to dystonia of the lower limbs and worsening of the dystonia towards the evening. It is characterized by postural and motor disturbances showing marked diurnal fluctuation. Torsion of the trunk is unusual. Symptoms are alleviated after sleep and aggravated by fatigue and exercise.
EC: 3.5.4.16
Rhea reactions: RHEA:17473
Reactome: R-HSA-1474144
PDB structures: 6Z86, 1FB1, 6Z89, 6Z88, 6Z87
Evidence: physical interaction evidence used in manual assertion (ECO:0000353)
References: PMID 32744952, PMID 9685352, PMID 11818540, PMID 19926872, PMID 33229582, PMID 7663943

Complex: GCH1, tetrahydrobiopterin biosynthesis complex
Complex Portal accession: CPX-26764
Also called: BH4 biosynthesis complex; Neurotransmitter biosynthesis complex

Catalyzes the conversion of GTP to dihydroneopterin 3′-triphosphate, the first step in the biosynthesis of tetrahydrobiopterin (BH4, CHEBI:15372). BH4 is an essential cofactor for multiple enzymes, including all three nitric oxide synthases, aromatic amino acid hydroxylases involved in the biosynthesis of dopamine (CHEBI:18243), serotonin (CHEBI:28790), and epinephrine, and phenylalanine hydroxylase, which converts phenylalanine to tyrosine. Through its role in BH4 production, complex contributes to neurotransmission, blood pressure regulation, immune function, and amino acid metabolism. The complex initiates the biosynthesis through conversion of GTP to dihydroneopterin triphosphate. Dihydroneopterin triphosphate is subsequently converted to 6-pyruvoyltetrahydropterin by 6-pyruvoyltetrahydropterin synthase (PTS, CPX-26765); PTS is then stereo-specifically reduced by the NADPH-dependent sepiapterin reductase (CPX-26768) to BH4. GCHI is the rate-limiting enzyme in BH4 biosynthesis.

Properties: Formed by a face-to-face association of two pentamers. The 'legs' of one pentamer clasp the 'body' of the other, such that antiparallel helices from one monomer are intertwined with those of a neighboring monomer and wedged into the cleft between the helix pair and the C-terminal domain. The arrangement of the two fivefold-symmetric pentamers follows a two-fold axis of symmetry, and the decamer formed exhibits a perfect D5 particle symmetry and adopts a toroidal architecture.

Gene Ontology: nitric oxide biosynthetic process (GO:0006809); GTP cyclohydrolase I activity (GO:0003934); dopamine biosynthetic process (GO:0042416); tetrahydrobiopterin biosynthetic process (GO:0006729); catalytic complex (GO:1902494); positive regulation of nitric-oxide synthase activity (GO:0051000)